ZC3H11B (Homo sapiens): relations recorded in Comparative Toxicogenomics Database

ZC3H11B is affected by doxorubicin [PMID 29803840]; methylparaben [PMID 31745603].